MNXR156625: EX M02561

Reaction: Nefa-Blood-Pool-Out [side 1] = Nefa-Blood-Pool-Out [side 2]
Mass and charge balanced. Transport between compartments.

The same reaction in each source database:
- BiGG EX_M02561_e (EX M02561): Nefa-Blood-Pool-Out [model boundary] = Nefa-Blood-Pool-Out [extracellular]
